RhpR regulon
Pseudomonas syringae pv. tomato str. DC3000, CollecTF

Regulator gene: Q883X4

Activated targets (4):
- PSPTO_RS11540 (PSPTO_2223), response regulator: site GTATCCGTATCGATAC at NC_004578.1:2447507-2447522, Luciferase reporter assay, Northern blot, Site directed mutagenesis, Visual sequence inspection, PMID 20521955
- PSPTO_RS14300 (PSPTO_2767), WaaZ-like lipopolysaccharide core biosynthesis protein: site GTATCAACCTGGGTAC at NC_004578.1:3090572-3090587, ChIP-PCR, Luciferase reporter assay, Northern blot, qRT-PCR [RNA], PMID 20521955
- PSPTO_RS29885 (PSPTO_2036), hypothetical protein: site GTATCGCGCCGCTTAC at NC_004578.1:2220810-2220825, ChIP-PCR, Luciferase reporter assay, Northern blot, qRT-PCR [RNA], PMID 20521955
- PSPTO_RS17995 (PSPTO_3477), hypothetical protein: site GTATCGCCGCTGCTAC at NC_004578.1:3924716-3924731, ChIP-PCR, Luciferase reporter assay, Northern blot, qRT-PCR [RNA], PMID 20521955

Repressed targets (2):
- PSPTO_RS02805 (PSPTO_0536), sensor domain-containing protein: site GTATCACCCCGGACAC at NC_004578.1:588673-588688, ChIP-PCR, Luciferase reporter assay, Northern blot, qRT-PCR [RNA], PMID 20521955
- PSPTO_RS04745 (PSPTO_0897), response regulator: site GTAACACAGACGATAC at NC_004578.1:978293-978308, ChIP-PCR, Luciferase reporter assay, Northern blot, qRT-PCR [RNA], PMID 20521955
